Targeted protein degradation

Organism: Mus musculus
Source: MouseCyc (gene list; steps from MetaCyc)

Genes (29): Psmb4, Psmb3, Psmb2, Psmb1, Psma6, Psma5, Psma4, Psma3, Psma2, Psma1, Psmd3, Psmd12, Psmd11, Psmd6, Psmd7, Psmd13, Psmd14, Psmd8, Adrm1, Sem1, Psmc5, Psmc3, Psmc6, Psmc4, Psmc1, Psmc2, Psmd4, Psmd1, Psmd2

Identifier: PWY3DJ-213
